icaritin
Mus musculus, Comparative Toxicogenomics Database, MeSH C499403

Icaritin results in increased expression of protein:
- Ctnnb1, Runx2, Wnt3a (PMID 30731080)
- Chat, Tubb3 (PMID 19135036)
- Pparg (PMID 34153405)

Icaritin results in increased expression of mRNA:
- Ctnnb1, Runx2, Wnt3a (PMID 30731080)
- Fgf5, Tbx1 (PMID 19135036)
- Pparg (PMID 34153405)

Icaritin results in decreased expression of mRNA:
- Dkk1 (PMID 30731080)
- Pou5f1 (PMID 19135036)

Icaritin results in decreased expression of protein:
- Dkk1 (PMID 30731080)

Icaritin results in increased phosphorylation of protein:
- Gsk3b (PMID 30731080)

Interactions in context:
- 2-chloro-5-nitrobenzanilide inhibits the reaction [icaritin inhibits the reaction [TGFB1 protein results in increased expression of ACTA2 mRNA]] (PMID 34153405)
- 2-chloro-5-nitrobenzanilide inhibits the reaction [icaritin inhibits the reaction [TGFB1 protein results in increased expression of ACTA2 protein]] (PMID 34153405)
- icaritin inhibits the reaction [Bleomycin results in increased expression of ACTA2 protein] (PMID 34153405)
- icaritin inhibits the reaction [TGFB1 protein results in increased expression of ACTA2 mRNA] (PMID 34153405)
- icaritin inhibits the reaction [TGFB1 protein results in increased expression of ACTA2 protein] (PMID 34153405)
- PPARG protein affects the reaction [icaritin inhibits the reaction [TGFB1 protein results in increased expression of ACTA2 protein]] (PMID 34153405)
- icaritin inhibits the reaction [Bleomycin results in increased expression of COL1A1 mRNA] (PMID 34153405)
- icaritin inhibits the reaction [TGFB1 protein results in increased expression of COL1A1 mRNA] (PMID 34153405)
- PPARG protein affects the reaction [icaritin inhibits the reaction [TGFB1 protein results in increased expression of COL1A1 mRNA]] (PMID 34153405)
- icaritin inhibits the reaction [[lead nitrate results in increased abundance of Lead] which results in decreased expression of and affects the localization of CTNNB1 protein] (PMID 30731080)
- icaritin inhibits the reaction [[lead nitrate results in increased abundance of Lead] which results in decreased expression of CTNNB1 mRNA] (PMID 30731080)
- icaritin inhibits the reaction [[lead nitrate results in increased abundance of Lead] which results in increased expression of DKK1 mRNA] (PMID 30731080)
- icaritin inhibits the reaction [[lead nitrate results in increased abundance of Lead] which results in increased expression of DKK1 protein] (PMID 30731080)
- icaritin inhibits the reaction [[lead nitrate results in increased abundance of Lead] which results in decreased phosphorylation of GSK3B protein] (PMID 30731080)
- icaritin inhibits the reaction [TGFB1 protein results in decreased expression of PPARG mRNA] (PMID 34153405)
- icaritin inhibits the reaction [[lead nitrate results in increased abundance of Lead] which results in decreased expression of RUNX2 mRNA] (PMID 30731080)
- icaritin inhibits the reaction [[lead nitrate results in increased abundance of Lead] which results in decreased expression of RUNX2 protein] (PMID 30731080)
- icaritin inhibits the reaction [[lead nitrate results in increased abundance of Lead] which results in decreased expression of WNT3A mRNA] (PMID 30731080)
- icaritin inhibits the reaction [[lead nitrate results in increased abundance of Lead] which results in decreased expression of WNT3A protein] (PMID 30731080)

Effects on cell and tissue processes:
- icaritin inhibits the reaction [[lead nitrate results in increased abundance of Lead] inhibits the reaction [[Ascorbic Acid co-treated with beta-glycerophosphoric acid] results in increased bone mineralization]], in Bone and Bones, Cell Line (PMID 30731080)
- icaritin inhibits the reaction [[Bleomycin results in increased protein oxidation] which results in increased abundance of Hydroxyproline], in Lung (PMID 34153405)
